Text mining of the figure suggests these Homo sapiens genes: HES3, HES5, HES2, HES6, TCEA1, HES1, NOTCH4, NOTCH3, CSHL1, HES7, NOTCH2, HES4, NOTCH1

Caption: Schematic overview of the canonical Notch signaling pathway. The Notch receptors are produced as large proteins that are cleaved (S1) and inserted in the membrane as heterodimers. Upon ligand binding, two consecutive cleavages occur (S2 and S3), which release the ICN. In the nucleus, ICN forms a multimeric protein complex together with CSL and co-activators, and initiates transcription of target genes. See text for further details.
Paper: The functional role of Notch signaling in human gliomas. Marie-Thérése Stockhausen, et al. Neuro Oncol. 2010 Feb;12(2):199-211. PMC2940575, Fig. 1
Pathway figure: Schematic overview of the canonical Notch signaling pathway
